# Miscellaneous SLC25 mitochondrial transporters
Organism: Homo sapiens
Source: scConnect, family

Members (8):
1. MTCH1, MTCH2, SLC25A28, SLC25A37, SLC25A46, SLC25A51, SLC25A52, SLC25A53